N(7)-methylguanine-tRNA biosynthesis in Corynebacterium jeikeium (strain K411)

Class: tRNA modification

Member: tRNA (guanine-N(7)-)-methyltransferase, gene trmB (jk0149), UniProt Q4JY06, EC 2.1.1.33
  guanosine(46) in tRNA + S-adenosyl-L-methionine = N(7)-methylguanosine(46) in tRNA + S-adenosyl-L-homocysteine [RHEA:42708]
  Evidence for the pathway: by sequence model
